9 reactions in ModelSEED biochemistry, ordered through shared intermediates.

1. rxn01675 | dTTP:alpha-D-glucose-1-phosphate thymidylyltransferase | H+ + Glucose-1-phosphate + TTP <=> PPi + dTDPglucose | EC 2.7.7.24; dG'0 0.2 +/- 0.0 kcal/mol (openTECR)
2. rxn01997 | dTDPglucose 4,6-hydro-lyase | dTDPglucose => H2O + dTDP-4-oxo-6-deoxy-D-glucose | EC 4.2.1.46; dG'0 -9.4 +/- 0.8 kcal/mol (eQuilibrator)
3. rxn04290 | R06428 | dTDP-4-oxo-6-deoxy-D-glucose => H2O + dTDP 1-ester with (6R)-5,6-dihydro-4-hydroxy-6-methyl-5-oxo-2H-pyran | EC 4.2.1.-
4. rxn23266 | RXN-12943.c | dTDP 1-ester with (6R)-5,6-dihydro-4-hydroxy-6-methyl-5-oxo-2H-pyran <=> dTDP-3,4-dioxo-2,6-dideoxy-D-glucose | dG'0 0.0 +/- 0.0 kcal/mol (eQuilibrator)
5. rxn39505 | dTDP-4-oxo-2,6-dideoxy-D-glucose:NADP+ 3-oxidoreductase | NADPH + H+ + dTDP-3,4-dioxo-2,6-dideoxy-D-glucose <=> NADP + dTDP-4-oxo-2,6-dideoxy-alpha-D-glucose | EC 1.1.1.384; dG'0 -2.2 +/- 0.4 kcal/mol (eQuilibrator)
6. rxn23256 | dTDP-4-oxo-2,6-dideoxy-D-glucose 3-methyltransferase | S-Adenosyl-L-methionine + dTDP-4-oxo-2,6-dideoxy-alpha-D-glucose <=> S-Adenosyl-homocysteine + H+ + dTDP-(2R,4S,6S)-4,6-dihydroxy-2,4-dimethyloxan-3-one | EC 2.1.1.-
7. rxn23257 | dTDP-(2R,4S,6S)-4,6-dihydroxy-2,4-dimethyloxan-3-one 4-ketoreductase | NADP + dTDP-beta-D-mycarose <=> NADPH + H+ + dTDP-(2R,4S,6S)-4,6-dihydroxy-2,4-dimethyloxan-3-one | EC 1.1.1.-; dG'0 2.2 +/- 0.4 kcal/mol (eQuilibrator)
8. rxn23252 | dTDP-4-oxo-2,6-dideoxy-D-glucose 4-ketoreductase (dTDP-D-olivose producing) | NADP + dTDP-D-olivose <=> NADPH + H+ + dTDP-4-oxo-2,6-dideoxy-alpha-D-glucose | EC 1.1.1.-; dG'0 2.2 +/- 0.4 kcal/mol (eQuilibrator)
9. rxn23255 | dTDP-4-oxo-2,6-dideoxy-D-glucose 4-ketoreductase (dTDP-D-oliose producing) | NADP + dTDP-beta-D-oliose <=> NADPH + H+ + dTDP-4-oxo-2,6-dideoxy-alpha-D-glucose | EC 1.1.1.-; dG'0 2.2 +/- 0.4 kcal/mol (eQuilibrator)

The MetaCyc pathway above is dTDP-D-olivose, dTDP-D-oliose and dTDP-D-mycarose biosynthesis.
Classes: dTDP-sugar Biosynthesis; Sugar Nucleotide Biosynthesis; Sugar Biosynthesis; Carbohydrate Biosynthesis
Contained in: superpathway of dTDP-glucose-derived antibiotic building blocks biosynthesis
Contains: dTDP-L-rhamnose biosynthesis